Curated chemical-gene interactions, Comparative Toxicogenomics Database
Organism: Homo sapiens

The compound results in increased expression of mRNA:
- SNCA (PMID 15114628)

The compound results in increased expression of protein:
- SNCA (PMID 15114628)

Interactions in context:
- acetyl-aspartyl-glutamyl-valyl-aspartal inhibits the reaction [the compound results in increased expression of SNCA protein] (PMID 15114628)
- Acetylcysteine inhibits the reaction [the compound results in increased expression of SNCA protein] (PMID 15114628)
- coenzyme Q10 inhibits the reaction [the compound results in increased expression of SNCA protein] (PMID 15114628)
- Selegiline inhibits the reaction [the compound results in increased expression of SNCA protein] (PMID 15114628)

Effects on cell and tissue processes:
- the compound metabolite results in decreased cell population proliferation, in Neurons, Cell Line, Tumor (PMID 25242405)
- the compound results in decreased cell population proliferation, in Neurons, Cell Line, Tumor (PMID 25242405)

Compound: 1,2,3,4-tetrahydro-1-(phenylmethyl)isoquinoline (MeSH C084924)
